yqkB to yqkC operon
Bacillus subtilis 168, SubtiWiki

Genes in order:
1. yqkB (BSU_23660): unknown
2. yqkC (BSU_23650): unknown

Repressed by: lexA
